7,8-dihydroneopterin triphosphate biosynthesis in Lawsonia intracellularis (strain PHE/MN1-00)

Class: Cofactor biosynthesis

Sub-pathway: 7,8-dihydroneopterin triphosphate from GTP
Step 1 of 1: GTP cyclohydrolase FolE2, gene folE2 (LI1091), UniProt Q1MPD2, EC 3.5.4.16
  GTP + H2O = 7,8-dihydroneopterin 3'-triphosphate + formate + H(+) [RHEA:17473]
  Function: Converts GTP to 7,8-dihydroneopterin triphosphate.
  Evidence for the pathway: by sequence model
